Relations of Homo sapiens BRINP3 in Comparative Toxicogenomics Database, through Pathway Commons
Pathway Commons computed the links between genes from records about chemicals. Many just mean that two genes share a chemical or a treatment in the cited papers.

BRINP3 has its expression controlled by PPARA [PMID 19710929].
BRINP3 is affected by 17beta-estradiol [PMID 31614463]; Resveratrol [PMID 23557933]; aflatoxin B1 [PMID 27153756, 30157460]; arsenite(3-) [PMID 23974009]; benzo[a]pyrene [PMID 27901495]; benzo[e]pyrene [PMID 30157460]; bisphenol F [PMID 33476716]; cyclosporin A [PMID 20106945]; doxorubicin [PMID 29803840]; methapyrilene [PMID 30157460]; paracetamol [PMID 29067470]; perfluorononanoic acid [PMID 32588087]; pirinixic acid [PMID 19710929]; rotenone [PMID 29955902]; sulforaphane [PMID 31838189]; sunitinib [PMID 31533062]; temozolomide [PMID 31758290]; valproic acid [PMID 23179753, 27188386]; venlafaxine hydrochloride [PMID 16341940].